Organism: Homo sapiens
Source: UniProt tissue, tissue

Members (14):
- ASMTL, BCL2L2, DPY19L2P2, DYNAP, ECHS1, EIF4H, FMR1, GALNT6, GTF2IRD1, LCP2, OSMR, P4HA3, SETX, ZPR1

Category: Fibroblast